Organism: Homo sapiens
Category: Metabolite Pathway / Drug Action

Summary:
Lenvatinib is a receptor tyrosine kinase (RTK) inhibitor used in the treatment of various cancers. It primarily targets the kinase activities of vascular endothelial growth factor (VEGF) receptors, including VEGFR1 (FLT1), VEGFR2 (KDR), and VEGFR3 (FLT4). Lenvatinib also inhibits other RTKs, such as fibroblast growth factor receptors (FGFR1, 2, 3, and 4), the platelet-derived growth factor receptor alpha (PDGFRα), KIT, and RET, all of which play crucial roles in processes like angiogenesis, tumor growth, and cancer progression. Its approved indications include metastatic thyroid cancer, advanced renal cell carcinoma in combination with everolimus, and unresectable hepatocellular carcinoma. Lenvatinib offers a targeted therapeutic approach for patients with limited treatment options.

Proteins:
Antithrombin-III (SERPINC1, P01008); Coagulation factor X (F10, P00742); Prothrombin (F2, P00734); Fibrinogen alpha chain (FGA, P02671); Fibrinogen beta chain (FGB, P02675); Fibrinogen gamma chain (FGG, P02679)

Compounds and other labels in the diagram:
Calcium; Inhibition

References:
PMID 29126136, PMID 6688357, PMID 2990550, PMID 14702039, PMID 6298709, PMID 6572945, PMID 8476848, PMID 1902434, PMID 3768336, PMID 15489334

Pathway: Lenvatinib Action Pathway (SMP0126908, PW128523)